Receptor: Ckap4
Organism: Mus musculus
Protein name: Cytoskeleton-associated protein 4

Ligands in cell-cell communication lists:
Dkk1 (Dickkopf-related protein 1): listed by ConnectomeDB2025; inferred from the human pair; PMID 27322059
Dkk3 (Dickkopf-related protein 3): listed by ConnectomeDB2025; inferred from the human pair; PMID 39571512
Fzd8 (Frizzled-8): listed by ConnectomeDB2025; inferred from the human pair; PMID 28893174
Sftpa1 (Pulmonary surfactant-associated protein A): listed by ConnectomeDB2025; inferred from the human pair; PMID 16556726